Pathway figure: Canonical signaling pathway of TLRs
Paper: The Role of Toll-like Receptors in Atherothrombotic Cardiovascular Disease. Ying Zhou, et al. ACS Pharmacol Transl Sci. 2020 Jun 12;3(3):457-471. PMC7296543, Figure 1
Possible Homo sapiens genes, matched automatically to the figure's text: CD14, TLR1, TLR2, TLR4, LBP, TLR6, MYD88, TIRAP, TLR7, TLR8, TLR3, TLR9, TRAF6, TRAF3, IRF7, TBK1, IRF3

Caption: The canonical signaling pathway of TLRs. The canonical pathway of TLR signaling includes the MyD88-dependent pathway and MyD88-independent pathway. In the MyD88-dependent pathway, the binding of TLR ligands causes the attachment of MyD88 to TIR, resulting in the phosphorylation of IRAKs and downstream TRAF6 and TAK1 which leads to the nuclear translocation of inflammatory transcription factors such as NF-κB and AP-1 as well as the activation of mitogen-associated protein kinases (MAPKs), leading to transcription of pro-inflammatory cytokine genes. However, the TIR domain of TLR7, TLR8, and TLR9 directly recruits MyD88 to either activate TRAF6 or TRAF3 which leads to IRF7 activation and interferons secretion. The MyD88-independent pathway is a major model adopted by TLR3 and TLR4. The recruited TRIF activates TRAF3 and its downstream TBK1 and IRF3 to regulate the gene transcription of type I interferons. TRIF also activates TRAF6 which is responsible for late stage pro-inflammatory cytokines. The final recognition of LPSs to TLR4 is a concerted result of different accessory proteins: LBPs, CD14, MD-2. Abbreviations: LPS, lipopolysaccharide; MyD88, myeloid differentiation primary response protein 88, TIRAP, MyD88 adapter-like protein; IRAK, interleukin-1 (IL-1) receptor-associated kinase; TRAF, tumor necrosis factor receptor-associated factor; TAK-1, transforming growth factor-β-activated kinase-1; MAPK, mitogen-activated protein kinase; AP-1, activator protein-1; NF-κB, nuclear factor-κB; TRIF, toll/IL-1 receptor domain-containing adaptor protein; TRAM, TRIF-related adaptor molecule; TBK, TANK-binding kinase; IRF, interferon response factor; LBP, LPS binding protein; CD14, luster of differentiation 14 protein; MD-2, lymphocyte antigen 96.
